# S-Adenosyl-L-methionine + 3-Methyl-1,2-didehydro-2,3-dihydrobotryococcene <=> S-Adenosyl-L-homocysteine + 3,20-Dimethyl-1,2,21,22-tetradehydro-2,3,20,21-tetrahydrobotryococcene
KEGG reaction R10196

Equation
S-Adenosyl-L-methionine + 3-Methyl-1,2-didehydro-2,3-dihydrobotryococcene <=> S-Adenosyl-L-homocysteine + 3,20-Dimethyl-1,2,21,22-tetradehydro-2,3,20,21-tetrahydrobotryococcene

Compounds
  S-Adenosyl-L-methionine (C00019, C15H22N6O5S)
  S-Adenosyl-L-homocysteine (C00021, C14H20N6O5S)
  3-Methyl-1,2-didehydro-2,3-dihydrobotryococcene (C20433, C31H52)
  3,20-Dimethyl-1,2,21,22-tetradehydro-2,3,20,21-tetrahydrobotryococcene (C20435, C32H54)

Substrate-product pairs
  S-Adenosyl-L-methionine / S-Adenosyl-L-homocysteine (RC00003)
  3-Methyl-1,2-didehydro-2,3-dihydrobotryococcene / 3,20-Dimethyl-1,2,21,22-tetradehydro-2,3,20,21-tetrahydrobotryococcene (RC02680)

Enzymes
  botryococcene C-methyltransferase (EC 2.1.1.263)

Comment
  the second step of two-step reaction (see R10199, R10195+R10196)

Cross-references
  RHEA: 34674
